ARRDC4 (arrestin domain containing 4)
Homo sapiens, PhosphoSitePlus regulatory sites

Protein type: Unknown function
UniProt: Q8NCT1

Modified sites with a known effect (1):
- K270 ubiquitylation: STDTWNGkTLKIPPV | domain Arrestin_C | function: activity, induced; protein stabilization; intracellular localization | note: trafficking of EV's | PMID 35106941
